Pathway: L-lysine biosynthesis via DAP pathway
Organism: Syntrophotalea carbinolica (strain DSM 2380 / NBRC 103641 / GraBd1) (Pelobacter carbinolicus)

Class: Amino-acid biosynthesis

Sub-pathway: (S)-tetrahydrodipicolinate from L-aspartate
Step 3 of 4: 4-hydroxy-tetrahydrodipicolinate synthase, gene dapA (Pcar_2421), UniProt Q3A1U7, EC 4.3.3.7
  L-aspartate 4-semialdehyde + pyruvate = (2S,4S)-4-hydroxy-2,3,4,5-tetrahydrodipicolinate + H2O + H(+) [RHEA:34171]
  Location: Cytoplasm
  Evidence for the pathway: by sequence model
Step 4 of 4: 4-hydroxy-tetrahydrodipicolinate reductase, gene dapB (Pcar_2422), UniProt Q3A1U6, EC 1.17.1.8
  (S)-2,3,4,5-tetrahydrodipicolinate + NAD(+) + H2O = (2S,4S)-4-hydroxy-2,3,4,5-tetrahydrodipicolinate + NADH + H(+) [RHEA:35323]
  (S)-2,3,4,5-tetrahydrodipicolinate + NADP(+) + H2O = (2S,4S)-4-hydroxy-2,3,4,5-tetrahydrodipicolinate + NADPH + H(+) [RHEA:35331]
  Location: Cytoplasm
  Function: Catalyzes the conversion of 4-hydroxy-tetrahydrodipicolinate (HTPA) to tetrahydrodipicolinate.
  Evidence for the pathway: by sequence model

Sub-pathway: LL-2,6-diaminopimelate from (S)-tetrahydrodipicolinate (aminotransferase route)
Step 1 of 1: LL-diaminopimelate aminotransferase, gene dapL (Pcar_2423), UniProt Q3A1U5, EC 2.6.1.83
  (2S,6S)-2,6-diaminopimelate + 2-oxoglutarate = (S)-2,3,4,5-tetrahydrodipicolinate + L-glutamate + H2O + H(+) [RHEA:23988]
  Cofactors: pyridoxal 5'-phosphate
  Evidence for the pathway: by sequence model
